Pathway: propanoate degradation
Organism: Rickettsia conorii (strain ATCC VR-613 / Malish 7)

Class: Organic acid metabolism

Member: Aconitate hydratase A, gene acnA (RC1233), UniProt Q92G90, EC 4.2.1.3, 4.2.1.99
  citrate = D-threo-isocitrate [RHEA:10336]
  (2S,3R)-3-hydroxybutane-1,2,3-tricarboxylate = 2-methyl-cis-aconitate + H2O [RHEA:17941]
  Cofactors: [4Fe-4S] cluster
  Evidence for the pathway: by similarity
